Organism: Pseudomonas aeruginosa PAO1
Source: PAMDB

Proteins
N-ethylmaleimide reductase, FMN-linked (EC:1.-.-.-) (nemA, PA2932)

Metabolites
(S)-Methylmalonic acid semialdehyde; Acetyl-CoA; Carbon dioxide; Coenzyme A; Hydrogen (gas); Hydrogen ion; NAD; NADH; NADP; NADPH; Pyruvic acid

Pathway: Trinitrotoluene degradation (pae00633)